MNXR143716: UDP-alpha-D-glucose:7-deoxyloganetate O-D-glucosyltransferase

Reaction: 7-deoxyloganetate + UDP-alpha-D-glucose = UDP + H(+) + 7-deoxyloganate
Mass and charge balanced.
EC numbers: 2.4.1.-; 2.4.1.323 (7-deoxyloganetic acid glucosyltransferase)

The same reaction in each source database:
- KEGG R10834 (UDP-alpha-D-glucose:7-deoxyloganetate O-D-glucosyltransferase): UDP-glucose + 7-Deoxyloganetate <=> UDP + 7-Deoxyloganate
- MetaCyc RXN-9372: UDP-alpha-D-glucose + 7-deoxyloganetate => H+ + 7-deoxyloganate + UDP
- Rhea 39895: 7-deoxyloganetate + UDP-alpha-D-glucose = 7-deoxyloganate + UDP + H(+)
- ModelSEED rxn25524 (RXN-9372.c): 7-deoxyloganetate + UDP-GLUCOSE = UDP + 7-Deoxyloganate
- ModelSEED rxn37411 (RXN-9372.c.metaexp.CPD-12575): UDP-glucose + 7-deoxyloganetate = UDP + 7-Deoxyloganate
